# Deleted entry
EC 3.1.7.4
Class: Hydrolases > Acting on ester bonds > Diphosphoric-monoester hydrolases

## Comment
- Deleted entry: Now recognized as two enzymes EC 4.2.1.133, copal-8-ol diphosphate synthase and EC 4.2.3.141 sclareol synthase

## History
- EC 3.1.7.4 created 2008, deleted 2013
